3-hydroxy-4,5-dimethoxyphenethylamine + S-adenosyl-L-methionine = mescaline + S-adenosyl-L-homocysteine + H(+)
Rhea reaction RHEA:81055

Left side:
- 3-hydroxy-4,5-dimethoxyphenethylamine [3-hydroxy-4,5-dimethoxyphenethylaminium]: CHEBI:231769; formula C10H16NO3, charge 1; SMILES COc1cc(CC[NH3+])cc(O)c1OC
- S-adenosyl-L-methionine [S-adenosyl-L-methionine zwitterion]: CHEBI:59789; formula C15H23N6O5S, charge 1; SMILES C[S+](CC[C@H]([NH3+])C(=O)[O-])C[C@H]1O[C@@H](n2cnc3c(N)ncnc32)[C@H](O)[C@@H]1O
Right side:
- mescaline [mescalinium]: CHEBI:231762; formula C11H18NO3, charge 1; SMILES COc1cc(CC[NH3+])cc(OC)c1OC
- S-adenosyl-L-homocysteine [S-adenosyl-L-homocysteine zwitterion]: CHEBI:57856; formula C14H20N6O5S, charge 0; SMILES Nc1ncnc2c1ncn2[C@@H]1O[C@H](CSCC[C@H]([NH3+])C(=O)[O-])[C@@H](O)[C@H]1O
- H(+) [hydron]: CHEBI:15378; formula H, charge 1; SMILES [H+]
Reaction SMILES (left to right): COC1=CC(CC[NH3+])=CC(O)=C1OC.C[S+](CC[C@H]([NH3+])C(=O)[O-])C[C@H]1O[C@@H](N2C=NC3=C2N=CN=C3N)[C@H](O)[C@@H]1O>>COC1=CC(CC[NH3+])=CC(OC)=C1OC.NC1=NC=NC2=C1N=CN2[C@@H]1O[C@H](CSCC[C@H]([NH3+])C(=O)[O-])[C@@H](O)[C@H]1O.[H+]
Status: approved, chemically balanced.

Enzymes curated in Swiss-Prot (2 proteins, 1 organisms):
- Lophophora williamsii (Peyote) (Echinocactus williamsii): OMT10, O-methyltransferase 10 (P0DXJ7; physiological direction left-to-right; experimental; PMID:38835170); OMT11, O-methyltransferase 11 (P0DXJ8; physiological direction left-to-right; experimental; PMID:38835170)

Literature: PMID:38835170
